Hyperphosphorylation of ryanodine receptor (RyR2) leads to Increased, Intracellular Calcium overload
Key event relationship 3429, AOP-Wiki
Upstream event: Hyperphosphorylation of ryanodine receptor (RyR2)
Downstream event: Increased, Intracellular Calcium overload

Part of:
- Phosphodiesterase inhibition leading to heart failure (AOP 558)